TLR signalling pathways: TLRs signal through myeloid differentiation primary response gene 88 (MyD88) or/and TIR-domain-containing adapter-inducing interferonB (TRIF)-dependent pathways
Targeting Toll-like receptor signaling as a novel approach to prevent ocular infectious diseases. Rajeev K. Pandey, et al. Indian J Med Res. 2013 Nov;138(5):609-619. PMC3928694, F2

TLR signalling pathways: TLRs signal through myeloid differentiation primary response gene 88 (MyD88) or/and TIR-domain-containing adapter-inducing interferon-β (TRIF)-dependent pathways. TLRs 1, 2, 5, 7, 9 require the adaptor MyD88 for their action, whereas TLR3 signals through TRIF-dependent pathway. TLR4 on the other hand activates both MyD88 and TRIF dependent pathways and may induce pro-inflammatory cytokines as well as IFNβ. MyD88 recruits TNF receptor associated factor-6 (TRAF6) and members of the interleukin-1 receptor-associated kinase (IRAK) family, which in turn causes phosphorylation of IκB, after proteasomal degradation of which NFκB dimers are translocated into the nucleus where they cause induction of proinflammatory cytokines. TRIF recruits TRAF3, which through its interaction with serine/threonine-protein kinase 1 (TBK1) and IKKi causes phosphorylation of interferon regulatory factor 3 (IRF3). Phosphorylated IRF3 dimerizes and translocates into the nucleus where it causes induction of interferon β (IFNβ). TIRAP, TIR domain-containing adaptor protein; NEMO, NF-kappa-B essential modulator.

Text mining of the figure suggests these Homo sapiens genes: TLR3, TLR9, TLR7, TLR1, TLR6, TLR2, TLR4, MYD88, TIRAP, TRAF3, TRAF6, IRF3
